Ortholog: poly(A) polymerase
KEGG ortholog K00970
Symbol: pcnB
EC: 2.7.7.19

Pathways
  RNA degradation (map03018)

Functional classification
  KEGG Orthology (KO) > Brite Hierarchies > Protein families: genetic information processing > Messenger RNA biogenesis
  Enzymes > 2. Transferases > 2.7  Transferring phosphorus-containing groups > 2.7.7  Nucleotidyltransferases > 2.7.7.19  polynucleotide adenylyltransferase
  Messenger RNA biogenesis > Prokaryotic type > Bacterial mRNA degradation factors > Other RNA degradation factors > Others

Genes in model organisms
  Escherichia coli K-12 MG1655: pcnB
  Mycobacterium tuberculosis H37Rv: pcnA
  Pseudomonas aeruginosa PAO1: pcnB

Cross-references
  COG: COG0617
  GO: 0004652

References
  Mohanty BK and Kushner SR. Analysis of the function of Escherichia coli poly(A) polymerase I in RNA metabolism. Mol Microbiol 34:1094-108 (1999) doi:10.1046/j.1365-2958.1999.01673.x
